EC 3.4.22.29: picornain 2A (BRENDA) (part 4 of 4)

Protein in Human poliovirus 1: T1WTS3, T1WU96 (T1WTS3: isolate 001; PV, isolated from polio patients in the KP district of Pakistan; T1WU96: isolate 002; PV, isolated from polio patients in the KP district of Pakistan) [Younus 2017]
Natural substrates and products in Human poliovirus 1: eukaryotic translation initiation factor 4G + H2O -> ? (eIF4G) [Younus 2017]
Inhibitors (-) in Human poliovirus 1: drug binding sites include residues His20, Leu21, Asp38, Cys55, Cys57, Met83, Tyr88, Tyr89, Asp108, Cys109, Cys115, His117, Ile123, Thr124, Ala125 and Gly126; drug binding sites include residues His20, Leu21, Asp38, Cys55, Cys57, Met83, Tyr88, Tyr89, Asp108, Cys109, Cyss115, His117, Ile123, Thr124, Ala125 and Gly126 [Younus 2017]
Function in Human poliovirus 1: structure-function analysis of poliovirus 2A protease, three-dimensional structure homology modelling using the crystal structure of coxsakievirus B4 as a template. Protein structure and protein-ligand-drug binding site predictions. Mutation pattern, intrinsic disorder regions (IDRs), hydrophobic regions, drug binding sites (DBS) and subcellular localization are identified, overview [Younus 2017]; physiological function (poliovirus 2Apro plays a leading role in autocatalytic cleavage process of poliovirus polyprotein. 2Apro is involved in cleavage of eukaryotic translation initiation factor 4G (eIF4G)) [Younus 2017]
Localisation in Human poliovirus 1: the enzyme contains no transmembrane helix and no signal peptide [Younus 2017]
Names used in Human poliovirus 1: 2A cysteine protease (UniProt) [Younus 2017]; 2A protease [Younus 2017]; 2Apro [Younus 2017]; PV 2Apro [Younus 2017]

Protein in rhinovirus A16: HRV-A16 [Walker 2016]
Natural substrates and products in rhinovirus A16: HRV 3Cpro precursor 3CD + H2O -> 3Cpro + 3Dpro (activation of 3C protease, EC 3.4.22.28, of human rhinovirus A-16) [Walker 2016]
Function in rhinovirus A16: physiological function (the human rhinovirus (HRV) 3C (EC 3.4.22.28) and 2A proteases (3Cpro and 2Apro, respectively) are critical in HRV infection, as they are required for viral polyprotein processing as well as proteolysing key host factors to facilitate virus replication. 2Apro activity is required to allow 3Cpro precursor 3CD (HRV 3CD) access to the nucleus. The activity of both 2Apro and 3Cpro is required for 3CD entry into the nucleus. Temporal activities of 2Apro and 3CD/3Cpro activities in HRV serotype16 infection) [Walker 2016]
Source tissue in rhinovirus A16: the virus is propagated in Ohio-HeLa cells and COS-7 cells [Walker 2016]
Cloning in rhinovirus A16: recombinant expression of GFP-tagged or mCherry-tagged enzyme in Escherichia coli [Walker 2016]
Names used in rhinovirus A16: 2A protease [Walker 2016]; 2Apro [Walker 2016]; HRV 2A protease [Walker 2016]; HRV16 2A [Walker 2016]

Protein in Coxsackievirus A21: CV-A21 [Visser 2019]
Natural substrates and products in Coxsackievirus A21: eukaryotic translation initiation factor 4G + H2O -> ? (eIF4G) [Visser 2019]; MAVS + H2O -> ? (a cellular protein) [Visser 2019]; MDA5 + H2O -> ? (a cellular protein) [Visser 2019]
Function in Coxsackievirus A21: physiological function (enterovirus 2Apro plays a key role in inhibiting innate antiviral cellular responses. The direct cleavage of eIF4G by 2Apro contributes to the suppression of stress granule (SG) formation. Cleavage of eIF4G impairs the recruitment of 40S ribosomes to mRNAs, thereby altering the composition of mRNPs, which, in turn, may affect their recruitment to SGs. The observation that 2Apro triggers SG formation by cleavage of eIF4G. During enterovirus infection, several signaling molecules in the RLR pathway have been suggested to be cleaved by 2Apro and 3Cpro (EC 3.4.22.28). Enterovirus 2Apro, but not 3Cpro, suppresses the induction of IFN-alpha/beta gene transcription in HeLa cells. 2Apro is a major enteroviral security protein) [Visser 2019]
Source tissue in Coxsackievirus A21: the virus is propagated in HeLa R19 cells [Visser 2019]
Names used in Coxsackievirus A21: 2A protease [Visser 2019]; 2Apro [Visser 2019]; enterovirus 2A protease [Visser 2019]

Protein in Enterovirus D68: EV-D68 [Visser 2019]
Natural substrates and products in Enterovirus D68: eukaryotic translation initiation factor 4G + H2O -> ? (eIF4G) [Visser 2019]; MAVS + H2O -> ? (a cellular protein) [Visser 2019]; MDA5 + H2O -> ? (a cellular protein) [Visser 2019]
Function in Enterovirus D68: physiological function (enterovirus 2Apro plays a key role in inhibiting innate antiviral cellular responses. The direct cleavage of eIF4G by 2Apro contributes to the suppression of stress granule (SG) formation. Cleavage of eIF4G impairs the recruitment of 40S ribosomes to mRNAs, thereby altering the composition of mRNPs, which, in turn, may affect their recruitment to SGs. The observation that 2Apro triggers SG formation by cleavage of eIF4G. During enterovirus infection, several signaling molecules in the RLR pathway have been suggested to be cleaved by 2Apro and 3Cpro (EC 3.4.22.28). Enterovirus 2Apro, but not 3Cpro, suppresses the induction of IFN-alpha/beta gene transcription in HeLa cells. 2Apro is a major enteroviral security protein) [Visser 2019]
Source tissue in Enterovirus D68: the virus is propagated in HeLa R19 cells [Visser 2019]
Names used in Enterovirus D68: 2A protease [Visser 2019]; 2Apro [Visser 2019]; enterovirus 2A protease [Visser 2019]

Protein in swine vesicular disease virus: studied in [Inoue 2005, Inoue 2007]
Variants in swine vesicular disease virus: modification of R20 to every amino acid possible [Inoue 2005]; R20D (significant defect in self-cleavage activity) [Inoue 2005]; R20G (significant defect in self-cleavage activity) [Inoue 2005]; R20P (complete inactivation, no self-cleavage activity) [Inoue 2005]; R20V (significant defect in self-cleavage activity) [Inoue 2005]; substitution mutants of position R20 produce less severe disease [Inoue 2007]
Names used in swine vesicular disease virus: 2A protease [Inoue 2007]

Protein in rhinovirus C2: I2CMJ2 [Lee 2014]
Metals and ions in rhinovirus C2: Zn2+ (contains zinc) [Lee 2014]
Subunits in rhinovirus C2: x * 11000, SDS-PAGE [Lee 2014]
Molecular weight in rhinovirus C2: 11000 Da (x * 11000, SDS-PAGE) [Lee 2014]
Cloning in rhinovirus C2: expressed in Escherichia coli strains Rosetta2(DE3)-pLysS and BL21-DE3 CodonPlus RILP [Lee 2014]
Purification in rhinovirus C2: ammonium sulfate precipitation, IMAC resin column chromatography, and Sephacryl S-200 gel filtration [Lee 2014]
Names used in rhinovirus C2: 2A protease [Lee 2014]; 2Apro [Lee 2014]

Protein in Homo sapiens: studied in [Wang 2014]
Substrates and products in Homo sapiens: mouse double minute 2 + H2O -> ? [Wang 2014]; mouse double minute 4 + H2O -> ? [Wang 2014]
Function in Homo sapiens: physiological function (the enzyme binds to and stabilizes mouse double minute 4, thus in turn, it enhances the mitochondrial localization of p53 and promotes apoptosis in glioma cells) [Wang 2014]
Source tissue in Homo sapiens: LNCaP cell [Wang 2014]
Names used in Homo sapiens: ubiquitin-specific protease 2a [Wang 2014]; USP2a [Wang 2014]

Protein in human rhinovirus 1A / rhinovirus A2: studied in [Neubauer 2013]
Substrates and products in human rhinovirus 1A / rhinovirus A2: 2A proteinase of human rhinovirus cleaves the virally encoded polyprotein (-Ile-Ile-Thr-Thr-Ala*Gly-Pro-Ser-Asp-) between the C terminus of VP1 and its own N terminus [Neubauer 2013]
Cloning in human rhinovirus 1A / rhinovirus A2: expressed in HeLa cells [Neubauer 2013]
Names used in human rhinovirus 1A / rhinovirus A2: 2A protease [Neubauer 2013]; 2Apro [Neubauer 2013]

Protein in Enterovirus A71 BrCR: Q66478 (EV71) [Yang 2018]
Natural substrates and products in Enterovirus A71 BrCR: eukaryotic translation initiation factor 4G + H2O -> ? (eIF4G) [Yang 2018]
Substrates and products in Enterovirus A71 BrCR: no activity with mutant substrates PABPM490P/Q540N and eIF4GIG689E [Yang 2018]; polyadenylate-binding protein 1 + H2O -> ? (PABP) [Yang 2018]

Protein in Coxsackievirus B4: studied in [Baxter 2006]
Reaction and mechanism in Coxsackievirus B4: selective cleavage of Tyr-/-Gly bond in picornavirus polyprotein (substrate region exchanges in and out of a conformation in which it occupies the active site with association and dissociation rates in the range of 100 to 1000 per s) [Baxter 2006]
Crystal structure in Coxsackievirus B4: solution structure of enzyme [Baxter 2006]

Protein in Coxsackievirus B3 Woodruff: Q66282 [Wu 2015]
Natural substrates and products in Coxsackievirus B3 Woodruff: eukaryotic initiation factor 4G + H2O -> ? [Wu 2015]

Protein in swine vesicular disease virus J1: studied in [Inoue 2007]

Protein in rhinovirus C2 W12: I2CMJ2 [Lee 2014]

Protein in no activity in Encephalomyocarditis virus: EMCV, the 2A protein of the cardiovirus is not a protease [Visser 2019]

Protein in Coxsackievirus B3 Nancy: CVB3 [Dial 2019]

References:
[Inoue 2005] Inoue, T.; Alexandersen, S.; Clark, A.T.; Murphy, C.; Quan, M.; Reid, S.M.; Sakoda, Y.; Johns, H.L.; Belsham, G.J. Importance of arginine 20 of the swine vesicular disease virus 2A protease for activity and virulence (2005), J. Virol., 79, 428-440.
[Baxter 2006] Baxter, N.J.; Roetzer, A.; Liebig, H.D.; Sedelnikova, S.E.; Hounslow, A.M.; Skern, T.; Waltho, J.P. Structure and dynamics of coxsackievirus B4 2A proteinase, an enzyme involved in the etiology of heart disease (2006), J. Virol., 80, 1451-1462.
[Inoue 2007] Inoue, T.; Zhang, Z.; Wang, L.; West, L.; Bashiruddin, J.B.; Belsham, G.J. Significance of arginine 20 in the 2A protease for swine vesicular disease virus pathogenicity (2007), J. Gen. Virol., 88, 2275-2279.
[Wang 2014] Wang, C.L.; Wang, J.Y.; Liu, Z.Y.; Ma, X.M.; Wang, X.W.; Jin, H.; Zhang, X.P.; Fu, D.; Hou, L.J.; Lu, Y.C. Ubiquitin-specific protease 2a stabilizes MDM4 and facilitates the p53-mediated intrinsic apoptotic pathway in glioblastoma (2014), Carcinogenesis, 35, 1500-1509.
[Neubauer 2013] Neubauer, D.; Aumayr, M.; Goesler, I.; Skern, T. Specificity of human rhinovirus 2Apro is determined by combined spatial properties of four cleavage site residues (2013), J. Gen. Virol., 94, 1535-1546.
[Lee 2014] Lee, W.; Watters, K.E.; Troupis, A.T.; Reinen, N.M.; Suchy, F.P.; Moyer, K.L.; Frederick, R.O.; Tonelli, M.; Aceti, D.J.; Palmenberg, A.C.; Markley, J.L. Solution structure of the 2A protease from a common cold agent, human rhinovirus C2, strain W12 (2014), PLoS ONE, 9, e97198.
[Wu 2015] Wu, S.; Wang, Y.; Lin, L.; Si, X.; Wang, T.; Zhong, X.; Tong, L.; Luan, Y.; Chen, Y.; Li, X.; Zhang, F.; Zhao, W.; Zhong, Z. Protease 2A induces stress granule formation during coxsackievirus B3 and enterovirus 71 infections (2015), Virol. J., 11, 192.
[Walker 2016] Walker, E.; Jensen, L.; Croft, S.; Wei, K.; Fulcher, A.J.; Jans, D.A.; Ghildyal, R. Rhinovirus 16 2A protease affects nuclear localization of 3CD during infection (2016), J. Virol., 90, 11032-11042 .
[Visser 2019] Visser, L.J.; Langereis, M.A.; Rabouw, H.H.; Wahedi, M.; Muntjewerff, E.M.; de Groot, R.J.; van Kuppeveld, F.J.M. Essential role of enterovirus 2A protease in counteracting stress granule formation and the induction of type I Interferon (2019), J. Virol., 93, e00222-19 .
[Yang 2018] Yang, X.; Hu, Z.; Fan, S.; Zhang, Q.; Zhong, Y.; Guo, D.; Qin, Y.; Chen, M. Picornavirus 2A protease regulates stress granule formation to facilitate viral translation (2018), PLoS Pathog., 14, e1006901 .
[Younus 2017] Younus, A.; Bhatti, M. A comprehensive computational mutation structure-function approach for determining potential drug target sites in poliovirus 2A protease (2017), Trop. J. Pharm. Res., 16, 2831-2841 .
[Dial 2019] Dial, C.N.; Tate, P.M.; Kicmal, T.M.; Mounce, B.C. Coxsackievirus B3 responds to polyamine depletion via enhancement of 2A and 3C protease activity (2019), Viruses, 11, 403 .